Candidate Homo sapiens genes, from OCR of the figure and alias matching: RPIA, FADD, ACOX1, SDHB

Caption: The effects of bfr mutation on the acyl-CoA pools and energy-related metabolic pathways. The metabolic network pathway diagram was constructed based on quantitative proteomics data and KEGG analysis. The more DEPs in the bfr mutants were those involved in central carbon metabolism, β-oxidation, amino acid degradation and oxidative phosphorylation pathways. Short-chain acyl-CoA pools are framed by rectangles
Paper: Bacterioferritin: a key iron storage modulator that affects strain growth and butenyl-spinosyn biosynthesis in Saccharopolyspora pogona. Jianli Tang, et al. Microb Cell Fact. 2021;20:157. PMC8364703, F5
Pathway figure: Bacterioferritin: a key iron storage modulator that affects strain growth and butenyl-spinosyn biosynthesis in Saccharopolyspora pogona
